Reaction: NADH (MNXM10) + Fatty acid (MNXM739606) = an aldehyde (MNXM277) + NAD(+) (MNXM8) + H2O (WATER)
Not balanced or not checked.
Compounds:
- NADH (MNXM10; chebi:57945), C21H27N7O14P2, charge -2, SMILES NC(=O)C1=CN([C@@H]2O[C@H](COP(=O)([O-])OP(=O)([O-])OC[C@H]3O[C@@H](N4C=NC5=C4N=CN=C5N)[C@H](O)[C@@H]3O)[C@@H](O)[C@H]2O)C=CC1
- Fatty acid (MNXM739606; keggC:C00162), CHO2*, charge 0, SMILES [*]C(=O)O
- an aldehyde (MNXM277; chebi:17478), CHO*, charge 0, SMILES [*]C=O
- NAD(+) (MNXM8; chebi:57540), C21H26N7O14P2, charge -1, SMILES NC(=O)C1=CC=C[N+]([C@@H]2O[C@H](COP(=O)([O-])OP(=O)([O-])OC[C@H]3O[C@@H](N4C=NC5=C4N=CN=C5N)[C@H](O)[C@@H]3O)[C@@H](O)[C@H]2O)=C1
- H2O (WATER; mnx:WATER), H2O, charge 0, SMILES [H]O[H]

The same reaction in each source database:
- KEGG: Aldehyde + NAD+ + H2O <=> Fatty acid + NADH + H+

Names: aldehyde:NAD+ oxidoreductase; aldehyde dehydrogenase (NAD(+)); aldehyde dehydrogenase [NAD(P)(+)]
EC numbers: 1.2.1.3 (aldehyde dehydrogenase (NAD(+))); 1.2.1.5 (aldehyde dehydrogenase [NAD(P)(+)])
Source identifiers: KEGG R00631
MetaNetX MNXR146945
